Organism: Homo sapiens
Source: DisGeNet, disease

Members (4):
- ABCB11, ABCB4, ATP8B1, MYO5B

Category: Progressive intrahepatic cholestasis (disorder)